Ortholog: 8,8a-deoxyoleandolide synthase 2
KEGG ortholog K24565
Symbol: oleAII

Reactions catalysed:
  Malonyl-CoA + 6 Methylmalonyl-CoA + 6 NADPH + 6 H+ <=> 8,8a-Deoxyoleandolide + 7 CoA + 7 CO2 + H2O + 6 NADP+ (R06453)

Pathways:
  Biosynthesis of 12-, 14- and 16-membered macrolides (map00522)
  Type I polyketide structures (map01052)
  Metabolic pathways (map01100)

Modules:
  Oleandomycin biosynthesis, malonyl-CoA + methylmalonyl-CoA => 8,8a-deoxyoleandolide => oleandomycin (M00775)

Functional classification:
  KEGG Orthology (KO) > Brite Hierarchies > Protein families: metabolism > Polyketide biosynthesis proteins
  Polyketide biosynthesis proteins > Polyketide synthase (PKS) > Modular type I PKS > cis-AT PKS > Oleandomycin synthase

References:
  Shah S et al. Cloning, characterization and heterologous expression of a polyketide synthase and P-450 oxidase involved in the biosynthesis of the antibiotic oleandomycin. J Antibiot (Tokyo) 53:502-8 (2000) doi:10.7164/antibiotics.53.502
